# Slc5a1
Organism: Mus musculus
Protein name: Sodium/glucose cotransporter 1

Ligands in cell-cell communication lists:
Sodium: listed by MEBOCOST; metabolite transporter
Urea: listed by MEBOCOST; metabolite transporter